Organism: Bacillales
Source: RegPrecise 3
Regulator type: Transcription factor
Regulation mode: repressor
Genomes: Bacillus clausii KSM-K16 (3 genes); Bacillus subtilis subsp. subtilis str. 168 (2 genes); Bacillus halodurans C-125 (2 genes); Bacillus licheniformis DSM 13 (3 genes)
Most common sites: TTCGATGATAGTTGAA, TTCAACTATCATCGAA, TTCGATTATAATGGAA, TTCGATGTTGATGGAA, TTCCATTATAATCGAA, TTCGATGTTAATTGAA

Regulated gene orthologs, most conserved first:
- ydfE (Putative flavoprotein): 4 of 4 genomes (ABC1173, BSU05380, BH0392, BLi03717)
- ydfF (Transcriptional regulator, ArsR family): 4 of 4 genomes (ABC1174, BSU05390, BH0391, BLi03718)

Regulog: YdfF - Bacillales
Regulator family: ArsR
